Curated chemical-gene interactions, Comparative Toxicogenomics Database (part 2 of 7)
Organism: Homo sapiens

- the compound affects the reaction [Quercetin affects the expression of CDH1 mRNA] (PMID 32530119)
- the compound inhibits the reaction [bisphenol A results in decreased expression of CDH1 protein] (PMID 33024228)
- the compound promotes the reaction [3,4',5-trimethoxystilbene results in increased expression of CDH1 protein] (PMID 23921149)
- the compound affects the reaction [Quercetin affects the expression of CDH2 mRNA] (PMID 32530119)
- [the compound co-treated with ESR2 protein] results in increased expression of CDH2 mRNA (PMID 19059307)
- CDK12 affects the susceptibility to the compound (PMID 19651820)
- the compound promotes the reaction [CDK2 protein binds to CDKN1A protein] (PMID 15611077)
- [the compound co-treated with ESR2 protein] results in decreased expression of CDK5R1 mRNA (PMID 19059307)
- the compound affects the reaction [Quercetin affects the expression of CDKN1A mRNA] (PMID 32530119)
- [the compound co-treated with FTI 277] results in increased expression of CDKN1A protein (PMID 12866041)
- [the compound co-treated with naringenin] results in increased expression of CDKN1A mRNA (PMID 30153467)
- the compound inhibits the reaction [ESR1 protein binds to CDKN1A promoter] (PMID 20696891)
- the compound inhibits the reaction [Estradiol results in decreased expression of CDKN1A mRNA] (PMID 19434490)
- [the compound co-treated with tipifarnib] results in increased expression of CDKN1B protein (PMID 17876043)
- [the compound co-treated with ESR2 protein] results in increased expression of CDO1 mRNA (PMID 19059307)
- [the compound co-treated with ESR2 protein] results in decreased expression of CEBPB mRNA (PMID 19059307)
- [the compound co-treated with ESR2 protein] results in decreased expression of CERS6 mRNA (PMID 19059307)
- [the compound co-treated with TNFSF10 protein] results in decreased expression of CFLAR protein modified form (PMID 17767197)
- 4-nonylphenol promotes the reaction [the compound inhibits the reaction [Acetylcholine affects the activity of [CHRNA3 protein binds to CHRNB4 protein]]] (PMID 11711029)
- bisphenol A promotes the reaction [the compound inhibits the reaction [Acetylcholine affects the activity of [CHRNA3 protein binds to CHRNB4 protein]]] (PMID 11711029)
- Diethylstilbestrol promotes the reaction [the compound inhibits the reaction [Acetylcholine affects the activity of [CHRNA3 protein binds to CHRNB4 protein]]] (PMID 11711029)
- Estradiol promotes the reaction [the compound inhibits the reaction [Acetylcholine affects the activity of [CHRNA3 protein binds to CHRNB4 protein]]] (PMID 11711029)
- Ethinyl Estradiol inhibits the reaction [the compound inhibits the reaction [Acetylcholine affects the activity of [CHRNA3 protein binds to CHRNB4 protein]]] (PMID 11711029)
- the compound inhibits the reaction [Acetylcholine affects the activity of [CHRNA3 protein binds to CHRNB4 protein]] (PMID 11711029)
- the compound inhibits the reaction [Acetylcholine affects the activity of [CHRNA4 protein binds to CHRNB2 protein]] (PMID 11711029)
- the compound inhibits the reaction [TNF protein results in increased activity of CHUK protein] (PMID 15489888)
- CITED2 mRNA results in increased susceptibility to the compound (PMID 19904269)
- [the compound co-treated with ESR2 protein] results in decreased expression of CLCN4 mRNA (PMID 19059307)
- CLDN4 affects the susceptibility to the compound (PMID 19142967)
- the compound inhibits the reaction [ESR1 protein binds to CNOT1 protein] (PMID 23665804)
- the compound inhibits the reaction [3-(2-hydroxy-4-(1,1-dimethylheptyl)phenyl)-4-(3-hydroxypropyl)cyclohexanol binds to CNR1 protein] (PMID 27936172)
- the compound inhibits the reaction [3-(2-hydroxy-4-(1,1-dimethylheptyl)phenyl)-4-(3-hydroxypropyl)cyclohexanol binds to CNR2 protein] (PMID 27936172)
- the compound inhibits the reaction [Guanosine 5'-O-(3-Thiotriphosphate) binds to CNR2 protein] (PMID 27936172)
- COMT protein affects the metabolism of the compound (PMID 15288375)
- [the compound co-treated with ESR1 protein] results in increased expression of CRISPLD2 mRNA (PMID 19059307)
- [the compound co-treated with ESR2 protein] results in decreased expression of CRISPLD2 mRNA (PMID 19059307)
- [the compound co-treated with ESR2 protein] results in decreased expression of CSDC2 mRNA (PMID 19059307)
- [the compound co-treated with ESR1 protein] results in decreased expression of CSF2 mRNA (PMID 19059307)
- 3,4',5-trimethoxystilbene promotes the reaction [the compound results in decreased expression of CTNNB1 protein] (PMID 23921149)
- [the compound co-treated with 2-(4-morpholinyl)-8-phenyl-4H-1-benzopyran-4-one] affects the localization of CTNNB1 protein (PMID 22046442)
- the compound promotes the reaction [3,4',5-trimethoxystilbene results in decreased expression of CTNNB1 protein] (PMID 23921149)
- benzamide analog inhibits the reaction [the compound promotes the reaction [ESR1 protein binds to CTSD promoter]] (PMID 17157789)
- the compound promotes the reaction [ESR1 protein binds to CTSD promoter] (PMID 17157789)
- [the compound co-treated with ESR2 protein] results in decreased expression of CUEDC1 mRNA (PMID 19059307)
- [the compound co-treated with ESR2 protein] results in increased expression of CXCL12 mRNA (PMID 19059307)
- [the compound co-treated with glyceollin] results in decreased expression of CXCL12 mRNA (PMID 19797619)
- the compound inhibits the reaction [[Estradiol co-treated with EGF protein] results in increased expression of CXCL12 mRNA] (PMID 24758408)
- the compound inhibits the reaction [Estradiol results in increased expression of CXCL12 mRNA] (PMID 19797619, 24758408)
- [the compound co-treated with ESR2 protein] results in increased expression of CXCL8 mRNA (PMID 19059307)
- the compound inhibits the reaction [Estradiol results in increased expression of CXCL8 mRNA] (PMID 19401270)
- the compound inhibits the reaction [Estradiol results in increased expression of CXCL8 protein] (PMID 19401270)
- [Ubiquinone co-treated with Niacin co-treated with Riboflavin] promotes the reaction [the compound results in decreased expression of CXCL8 protein] (PMID 17516992)
- DNMT3B protein affects the reaction [the compound results in decreased expression of CXCR4 mRNA] (PMID 19019622)
- DNMT3B protein affects the reaction [the compound results in decreased expression of CXCR4 protein] (PMID 19019622)
- Fulvestrant inhibits the reaction [the compound affects the localization of CYCS protein] (PMID 16924424)
- [the compound co-treated with Quercetin] affects the expression of CYCS protein (PMID 32530119)
- CYP17A1 gene polymorphism results in increased susceptibility to the compound (PMID 15706422)
- [the compound co-treated with ESR2 protein] results in decreased expression of CYP19A1 mRNA (PMID 19059307)
- the compound inhibits the reaction [Aflatoxin B1 results in increased expression of CYP19A1 mRNA] (PMID 21296134)
- [the compound inhibits the reaction [Aflatoxin B1 results in increased expression of CYP19A1 mRNA]] which results in decreased chemical synthesis of aflatoxicol (PMID 21296134)
- the compound inhibits the reaction [diethyl phthalate promotes the reaction [ESR1 protein binds to CYP19A1 promoter]] (PMID 24994688)
- the compound inhibits the reaction [ESR1 protein binds to CYP19A1 promoter] (PMID 24994688)
- the compound inhibits the reaction [Estradiol inhibits the reaction [Tetrachlorodibenzodioxin results in increased activity of CYP1A1 protein]] (PMID 15157572)
- the compound inhibits the reaction [Estradiol inhibits the reaction [Tetrachlorodibenzodioxin results in increased expression of CYP1A1 mRNA]] (PMID 15157572)
- the compound inhibits the reaction [Zearalenone inhibits the reaction [Tetrachlorodibenzodioxin results in increased activity of CYP1A1 protein]] (PMID 15157572)
- the compound inhibits the reaction [Zearalenone inhibits the reaction [Tetrachlorodibenzodioxin results in increased expression of CYP1A1 mRNA]] (PMID 15157572)
- [CYP1A2 protein co-treated with CYP2C9 protein co-treated with CYP3A4 protein co-treated with CYP2D6 protein co-treated with CYP2C19 protein] affects the susceptibility to the compound (PMID 23397584)
- CYP1A2 protein results in increased metabolism of the compound (PMID 29285606)
- [CYP1A2 protein results in increased metabolism of the compound] which results in increased abundance of 1-(4-hydroxyphenyl)-1,2-diphenyl-1-butene (PMID 29285606)
- [the compound co-treated with ESR2 protein] results in decreased expression of CYP24A1 mRNA (PMID 19059307)
- [the compound co-treated with ESR2 protein] results in decreased expression of CYP26B1 mRNA (PMID 19059307)
- CYP2B6 protein results in increased metabolism of the compound (PMID 29285606)
- [CYP2B6 protein results in increased metabolism of the compound] which results in increased abundance of 1-(4-hydroxyphenyl)-1,2-diphenyl-1-butene (PMID 29285606)
- CYP2C19 gene polymorphism results in increased susceptibility to the compound (PMID 21047200)
- CYP2C19 protein results in increased metabolism of the compound (PMID 29285606)
- [CYP2C19 protein results in increased metabolism of the compound] which results in increased abundance of 1-(4-hydroxyphenyl)-1,2-diphenyl-1-butene (PMID 29285606)
- CYP2D6 gene affects the abundance of and affects the susceptibility to the compound (PMID 20124171)
- CYP2D6 gene polymorphism affects the susceptibility to the compound (PMID 19189210, 19189212)
- CYP2D6 gene polymorphism results in decreased susceptibility to the compound (PMID 20309015)
- CYP2D6 gene polymorphism results in increased susceptibility to the compound (PMID 21152245)
- CYP2D6 polymorphism affects the susceptibility to the compound (PMID 23786776)
- CYP2D6 protein affects the metabolism of the compound (PMID 15632378, 15961252, 19189212)
- CYP2D6 protein results in increased metabolism of the compound (PMID 20123649)
- [CYP2D6 protein results in increased metabolism of the compound] which results in decreased abundance of 1-(4-hydroxyphenyl)-1,2-diphenyl-1-butene (PMID 29285606)
- [CYP2D6 protein results in increased metabolism of the compound] which results in increased abundance of 1-(4-hydroxyphenyl)-1,2-diphenyl-1-butene (PMID 29285606)
- [CYP2D6 protein results in increased metabolism of the compound] which results in increased abundance of N-desmethyltamoxifen (PMID 29285606)
- [CYP2D6 protein results in increased metabolism of the compound] which results in increased abundance of the compound metabolite (PMID 29285606)
- [CYP2D6 protein results in increased metabolism of the compound] which results in increased glucuronidation of 4-hydroxy-N-desmethyltamoxifen (PMID 29285606)
- [CYP2D6 protein results in increased metabolism of the compound] which results in increased glucuronidation of N-desmethyltamoxifen (PMID 29285606)
- CYP2D6 protein results in increased susceptibility to the compound (PMID 19244106)
- CYP3A4 protein results in increased metabolism of the compound (PMID 20507880, 29285606)
- [CYP3A4 protein results in increased metabolism of the compound] which results in increased abundance of 1-(4-hydroxyphenyl)-1,2-diphenyl-1-butene (PMID 29285606)
- [CYP3A4 protein results in increased metabolism of the compound] which results in increased abundance of afimoxifene (PMID 20507880)
- CYP3A4 protein results in increased susceptibility to the compound (PMID 26718876)
- the compound inhibits the reaction [CYP3A4 protein results in increased oxidation of 7-benzyloxy-4-trifluoromethylcoumarin] (PMID 19299527)
- [Troleandomycin results in decreased activity of CYP3A4 protein] which results in decreased metabolism of the compound (PMID 14652237)
- CYP3A5 protein affects the metabolism of the compound (PMID 15596297)
- CYP3A5 protein polymorphism affects the metabolism of the compound (PMID 15596297)
- CYP3A5 protein results in increased metabolism of the compound (PMID 29285606)
- [CYP3A5 protein results in increased metabolism of the compound] which results in increased abundance of 1-(4-hydroxyphenyl)-1,2-diphenyl-1-butene (PMID 29285606)
- [the compound co-treated with ESR2 protein] results in increased expression of DACT1 mRNA (PMID 19059307)
- [the compound co-treated with ESR2 protein] results in increased expression of DCBLD2 mRNA (PMID 19059307)
- DEK protein results in decreased susceptibility to the compound (PMID 23071688)
- the compound inhibits the reaction [ESR1 protein binds to DHX30 protein] (PMID 23665804)
- [the compound co-treated with ESR2 protein] results in decreased expression of DOCK9 mRNA (PMID 19059307)
- [the compound co-treated with ESR2 protein] results in increased expression of DUSP2 mRNA (PMID 19059307)
- [the compound co-treated with ESR2 protein] results in increased expression of DUSP5 mRNA (PMID 19059307)
- the compound promotes the reaction [[ESR1 protein binds to SP1 protein] which binds to E2F1 promoter] (PMID 20215421)
- the compound promotes the reaction [[[ESR1 protein binds to SP1 protein] which binds to E2F1 promoter] which results in increased expression of E2F1 mRNA] (PMID 20215421, 20215421)
- [Fulvestrant co-treated with the compound co-treated with ZD4054] results in decreased expression of ECE1 mRNA (PMID 19943105)
- the compound inhibits the reaction [Estradiol results in increased expression of ECE1 mRNA] (PMID 19943105)
- Estradiol promotes the reaction [[ZD4054 co-treated with the compound] results in decreased expression of EDN1 mRNA] (PMID 19943105)
- [Fulvestrant co-treated with the compound co-treated with ZD4054] results in decreased expression of EDN1 mRNA (PMID 19943105)
- [ZD4054 co-treated with the compound] results in decreased expression of EDN1 mRNA (PMID 19943105)
- [Fulvestrant co-treated with the compound co-treated with ZD4054] results in decreased expression of EDNRA mRNA (PMID 19943105)
- [the compound co-treated with ESR1 protein] results in increased expression of EDNRA mRNA (PMID 19059307)
- [the compound co-treated with ESR2 protein] results in decreased expression of EDNRA mRNA (PMID 19059307)
- the compound inhibits the reaction [Estradiol results in increased expression of EDNRA mRNA] (PMID 19943105)
- [Tretinoin co-treated with the compound] results in increased expression of EEF1A1 protein (PMID 17098229)
- the compound inhibits the reaction [Estradiol results in increased expression of EEIG1 mRNA] (PMID 14605097)
- [EGF protein results in increased activity of EGFR protein] which results in decreased susceptibility to the compound (PMID 24758408)
- EGF protein results in increased susceptibility to the compound (PMID 14649542)
- EGFR mutant form inhibits the reaction [[EGF protein results in increased activity of EGFR protein] which results in decreased susceptibility to the compound] (PMID 24758408)
- the compound inhibits the reaction [EGF protein results in increased expression of FCMR mRNA] (PMID 24758408)
- the compound inhibits the reaction [EGF protein results in increased expression of GADD45A mRNA] (PMID 24758408)
- the compound inhibits the reaction [EGF protein results in increased expression of HBEGF mRNA] (PMID 24758408)
- the compound inhibits the reaction [EGF protein results in increased expression of IL20 mRNA] (PMID 24758408)
- the compound inhibits the reaction [EGF protein results in increased expression of RELB mRNA] (PMID 24758408)
- the compound inhibits the reaction [[Estradiol co-treated with EGF protein] results in increased expression of GFRA2 mRNA] (PMID 24758408)
- the compound inhibits the reaction [[Estradiol co-treated with EGF protein] results in increased expression of MCM4 mRNA] (PMID 24758408)
- the compound inhibits the reaction [[Estradiol co-treated with EGF protein] results in increased expression of MCM7 mRNA] (PMID 24758408)
- the compound inhibits the reaction [[Estradiol co-treated with EGF protein] results in increased expression of MERTK mRNA] (PMID 24758408)
- the compound inhibits the reaction [[Estradiol co-treated with EGF protein] results in increased expression of RET mRNA] (PMID 24758408)
- the compound inhibits the reaction [[Estradiol co-treated with EGF protein] results in increased expression of SGK1 mRNA] (PMID 24758408)
- the compound inhibits the reaction [[Estradiol co-treated with EGF protein] results in increased expression of TGFA mRNA] (PMID 24758408)
- EGFR protein results in decreased susceptibility to the compound (PMID 15665275, 16000581)
- [the compound co-treated with ESR1 protein] results in decreased expression of EGFR mRNA (PMID 19347870)
- [the compound co-treated with ESR1 protein] results in decreased expression of EGFR protein (PMID 19347870)
- [the compound co-treated with ESR2 protein] results in increased expression of EGFR mRNA (PMID 19347870)
- [the compound co-treated with ESR2 protein] results in increased expression of EGFR protein (PMID 19347870)
- [the compound co-treated with ESR2 protein] results in increased expression of EGR1 mRNA (PMID 19059307)
- [the compound co-treated with ESR1 protein] results in increased expression of EIF1 mRNA (PMID 19059307)
- [the compound co-treated with ESR2 protein] results in decreased expression of ELF3 mRNA (PMID 19059307)
- [the compound co-treated with ESR1 protein] results in decreased expression of ENC1 mRNA (PMID 19059307)
- [the compound co-treated with ESR2 protein] results in increased expression of ENC1 mRNA (PMID 19059307)
- [the compound co-treated with ESR2 protein] results in decreased expression of ENDOD1 mRNA (PMID 19059307)
- [the compound co-treated with ESR1 protein] results in increased expression of ENPP2 mRNA (PMID 19059307)
- the compound inhibits the reaction [ESR1 protein binds to EP300 protein] (PMID 23665804)
- EPOR protein affects the susceptibility to the compound (PMID 19706814)
- ERBB2 protein inhibits the reaction [PA2G4 protein results in increased susceptibility to the compound] (PMID 20379846)
- ERBB2 protein results in decreased susceptibility to the compound (PMID 15665275, 16000581, 16023854)
- [ERBB2 protein results in increased activity of ESR1 protein] which results in decreased susceptibility to the compound (PMID 20179226)
- ERBB3 protein results in decreased susceptibility to the compound (PMID 16000581)
- ERCC2 gene SNP results in increased susceptibility to the compound (PMID 24716840)
- 4-hydroxy-N-desmethyltamoxifen inhibits the reaction [[the compound co-treated with N-desmethyltamoxifen co-treated with afimoxifene] results in increased stability of ESR1 protein] (PMID 19244106)
- benzamide analog inhibits the reaction [the compound promotes the reaction [ESR1 protein binds to MYC promoter]] (PMID 17157789)
- benzamide analog inhibits the reaction [the compound promotes the reaction [ESR1 protein binds to NCOA3 protein]] (PMID 17157789)
- benzamide analog inhibits the reaction [the compound promotes the reaction [ESR1 protein binds to TFF1 promoter]] (PMID 17157789)
- benzamide analog inhibits the reaction [the compound results in increased phosphorylation of and results in increased localization of ESR1 protein] (PMID 17157789)
- bisphenol A inhibits the reaction [the compound results in decreased expression of ESR1 mRNA] (PMID 30467747)
- ESR1 gene polymorphism results in decreased susceptibility to the compound (PMID 19487384)
- ESR1 mRNA alternative form affects the susceptibility to the compound (PMID 19011961)
- ESR1 protein affects the reaction [GATA3 protein affects the susceptibility to the compound] (PMID 19084267)
- ESR1 protein affects the reaction [the compound results in decreased expression of F2R mRNA] (PMID 14699072)
- ESR1 protein affects the reaction [the compound results in decreased expression of LGR5 mRNA] (PMID 14699072)
- ESR1 protein affects the reaction [the compound results in decreased expression of NEK7 mRNA] (PMID 14699072)
- ESR1 protein affects the reaction [the compound results in increased expression of FLOT1 mRNA] (PMID 14699072)
- ESR1 protein affects the reaction [the compound results in increased expression of FOXO1 mRNA] (PMID 14699072)
- ESR1 protein affects the reaction [the compound results in increased expression of G0S2 mRNA] (PMID 14699072)
- ESR1 protein affects the reaction [the compound results in increased expression of KLRC3 mRNA] (PMID 14699072, 17395694)
- ESR1 protein affects the susceptibility to the compound (PMID 19487384, 20458558)
- ESR1 protein alternative form results in increased susceptibility to the compound (PMID 20302909)
- ESR1 protein inhibits the reaction [the compound results in decreased expression of FOXM1 mRNA] (PMID 20208560)
- ESR1 protein promotes the reaction [the compound results in decreased expression of FOXM1 protein] (PMID 20208560)
- ESR1 protein promotes the reaction [the compound results in increased abundance of Lipids] (PMID 20079722)
- ESR1 protein results in decreased susceptibility to the compound (PMID 20556506)
- ESR1 protein results in increased susceptibility to the compound (PMID 20208560)
- [Estradiol co-treated with the compound co-treated with ESR1 protein] results in increased expression of KCNH1 mRNA (PMID 19351862)
- Estradiol inhibits the reaction [the compound inhibits the reaction [bisphenol A results in decreased expression of ESR1 protein]] (PMID 31681507)
- [EZH2 protein results in decreased expression of ESR1 protein] which results in decreased susceptibility to the compound (PMID 20306127)
- FKBPL protein inhibits the reaction [the compound results in increased phosphorylation of ESR1 protein] (PMID 20103631)
- FOXA1 protein affects the reaction [the compound affects the activity of ESR1 protein] (PMID 21151129)
- FOXL2 protein inhibits the reaction [[the compound results in increased activity of ESR1 protein] which results in increased expression of PTGS2 mRNA] (PMID 19797124)
- FOXM1 protein affects the reaction [ESR1 protein results in increased susceptibility to the compound] (PMID 20208560)
- HDAC4 protein inhibits the reaction [the compound results in increased activity of ESR1 protein] (PMID 16051668)
- methoxyacetic acid promotes the reaction [the compound results in increased activity of ESR1 protein] (PMID 15103026)
- [NCOA1 protein binds to ESR1 protein] which results in increased susceptibility to the compound (PMID 20332105)
- NCOR2 protein inhibits the reaction [the compound results in increased activity of ESR1 protein] (PMID 20406620)
- Paclitaxel inhibits the reaction [the compound binds to ESR1 protein] (PMID 15283693)
- [pirfenidone inhibits the reaction [MAPK12 protein results in increased phosphorylation of ESR1 protein]] which results in decreased susceptibility to the compound (PMID 22399296)
- Plant Extracts promotes the reaction [the compound inhibits the reaction [Tetradecanoylphorbol Acetate results in increased expression of ESR1 mRNA]] (PMID 20559769)
- [selenomethylselenocysteine co-treated with the compound] results in decreased expression of ESR1 protein (PMID 18855134)
- the compound affects the reaction [Quercetin affects the expression of ESR1 mRNA alternative form] (PMID 32530119)
- the compound analog binds to and results in decreased activity of ESR1 protein (PMID 20621492)
- the compound binds to and affects the activity of ESR1 protein (PMID 18976723)
- the compound binds to and results in decreased activity of ESR1 protein (PMID 20208560, 20211987, 20362049)
- the compound binds to and results in increased activity of ESR1 protein (PMID 11174852, 12765246, 19059307)
- [the compound binds to and results in increased activity of ESR1 protein] which results in increased expression of HSPB1 mRNA (PMID 11174852)
- [the compound co-treated with ESR1 protein] results in decreased expression of HAS2 mRNA (PMID 19059307)
- [the compound co-treated with ESR1 protein] results in decreased expression of KCNN4 mRNA (PMID 19059307)
- [the compound co-treated with ESR1 protein] results in decreased expression of LINC00312 mRNA (PMID 19059307)
- [the compound co-treated with ESR1 protein] results in decreased expression of LMCD1 mRNA (PMID 19059307)
- [the compound co-treated with ESR1 protein] results in decreased expression of PLAU mRNA (PMID 19059307)
- [the compound co-treated with ESR1 protein] results in decreased expression of RGS16 mRNA (PMID 19059307)
- [the compound co-treated with ESR1 protein] results in decreased expression of SLN mRNA (PMID 19059307)
- [the compound co-treated with ESR1 protein] results in decreased expression of TGFBI mRNA (PMID 19059307)
- [the compound co-treated with ESR1 protein] results in decreased expression of TNFRSF11B mRNA (PMID 19059307)
- [the compound co-treated with ESR1 protein] results in decreased expression of TXNIP mRNA (PMID 19059307)
- [the compound co-treated with ESR1 protein] results in increased expression of FHL2 mRNA (PMID 19059307)
- [the compound co-treated with ESR1 protein] results in increased expression of G0S2 mRNA (PMID 19059307)
- [the compound co-treated with ESR1 protein] results in increased expression of GRK5 mRNA (PMID 19059307)
- [the compound co-treated with ESR1 protein] results in increased expression of HEG1 mRNA (PMID 19059307)
- [the compound co-treated with ESR1 protein] results in increased expression of HK1 mRNA (PMID 19059307)
- [the compound co-treated with ESR1 protein] results in increased expression of IDH2 mRNA (PMID 19059307)
- [the compound co-treated with ESR1 protein] results in increased expression of ISG20 mRNA (PMID 19059307)
- [the compound co-treated with ESR1 protein] results in increased expression of KCNH1 mRNA (PMID 19351862)
- [the compound co-treated with ESR1 protein] results in increased expression of KCTD12 mRNA (PMID 19059307)
- [the compound co-treated with ESR1 protein] results in increased expression of KLRC2 mRNA (PMID 19059307)
- [the compound co-treated with ESR1 protein] results in increased expression of LPL mRNA (PMID 19059307)
- [the compound co-treated with ESR1 protein] results in increased expression of MSMB mRNA (PMID 19059307)
- [the compound co-treated with ESR1 protein] results in increased expression of NLRP3 mRNA (PMID 19059307)
- [the compound co-treated with ESR1 protein] results in increased expression of NPR2 mRNA (PMID 19059307)
- [the compound co-treated with ESR1 protein] results in increased expression of OSBPL3 mRNA (PMID 19059307)
- [the compound co-treated with ESR1 protein] results in increased expression of PFKFB3 mRNA (PMID 19059307)
- [the compound co-treated with ESR1 protein] results in increased expression of PTPRE mRNA (PMID 19059307)
- [the compound co-treated with ESR1 protein] results in increased expression of RASGRP1 mRNA (PMID 19059307)
- [the compound co-treated with ESR1 protein] results in increased expression of RET mRNA (PMID 19059307)
- [the compound co-treated with ESR1 protein] results in increased expression of RGS4 mRNA (PMID 19059307)
- [the compound co-treated with ESR1 protein] results in increased expression of RHOBTB3 mRNA (PMID 19059307)
- [the compound co-treated with ESR1 protein] results in increased expression of RIPOR2 mRNA (PMID 19059307)
- [the compound co-treated with ESR1 protein] results in increased expression of SEMA3B mRNA (PMID 19059307)
- [the compound co-treated with ESR1 protein] results in increased expression of SGK1 mRNA (PMID 19059307)
- [the compound co-treated with ESR1 protein] results in increased expression of SYBU mRNA (PMID 19059307)
- [the compound co-treated with ESR1 protein] results in increased expression of TIPARP mRNA (PMID 19059307)
- [the compound co-treated with ESR1 protein] results in increased expression of TMOD1 mRNA (PMID 19059307)
- [the compound co-treated with ESR1 protein] results in increased expression of TMPRSS3 mRNA (PMID 19059307)
- [the compound co-treated with ESR1 protein] results in increased expression of ZNF395 mRNA (PMID 19059307)
- [the compound co-treated with Estradiol] results in decreased expression of ESR1 mRNA (PMID 19434490)
- [the compound co-treated with naringenin] results in decreased expression of ESR1 mRNA (PMID 30153467)
- [the compound co-treated with naringenin] results in decreased expression of ESR1 mRNA alternative form (PMID 30153467)
- [the compound co-treated with naringenin] results in decreased expression of ESR1 protein (PMID 30153467)
- [the compound co-treated with naringenin] results in decreased expression of ESR1 protein alternative form (PMID 30153467)
- [the compound co-treated with N-desmethyltamoxifen co-treated with afimoxifene] results in increased stability of ESR1 protein (PMID 19244106)
- the compound inhibits the reaction [16 alpha-iodoestradiol binds to ESR1 protein] (PMID 9048584)

Compound: Tamoxifen (MeSH D013629)
